Relations of Homo sapiens CNTNAP1 in Comparative Toxicogenomics Database, through Pathway Commons

CNTNAP1 is affected by 2,3,7,8-tetrachlorodibenzodioxine [PMID 21632981]; 5-aza-2'-deoxycytidine [PMID 23300844]; Arsenic Trioxide [PMID 25555879, 27829220]; Copper [PMID 24690739]; L-ascorbic acid [PMID 25555879]; acrolein [PMID 32699268]; aflatoxin B1 [PMID 27153756]; alpha-pinene [PMID 32699268]; aristolochic acid A [PMID 33212167]; arsenite(3-) [PMID 23974009]; bathocuproine disulfonic acid [PMID 15477007]; benzo[a]pyrene [PMID 27901495, 30157460]; bis(2-ethylhexyl) phthalate [PMID 31163220]; bisphenol A [PMID 28505145, 31601247]; carmustine [PMID 15980968]; cisplatin [PMID 23300844]; clothianidin [PMID 31626844]; dicrotophos [PMID 28302478]; disulfiram [PMID 24690739]; doxorubicin [PMID 29803840]; ivermectin [PMID 32959892]; mifepristone [PMID 17584828]; nickel sulfate [PMID 22714537]; ozone [PMID 32699268]; perfluorooctanoic acid [PMID 26879310].
CNTNAP1 is affected by pyrrolidine dithiocarbamate [PMID 15477007]; sulforaphane [PMID 31838189]; sunitinib [PMID 31533062]; urethane [PMID 28818685]; valproic acid [PMID 25979313, 28001369]; volatile organic compound [PMID 32699268]; zoledronic acid [PMID 24714768].